Reactions recorded in ECMDB (Escherichia coli K-12 MG1655)

CDP-DG(19:0cycv8c/14:0) + L-Serine => PS(19:0cycv8c/14:0) + Cytidine monophosphate + Hydrogen ion
DG(19:0cycv8c/14:0/0:0) + Cytidine triphosphate + Hydrogen ion => CDP-DG(19:0cycv8c/14:0) + Pyrophosphate
1,4-dihydroxy-2-naphthoyl-CoA + Water + 1,4-Dihydroxy-2-naphthoyl-CoA => Coenzyme A + Hydrogen ion + 1,4-dihydroxy-2-naphthoate (PW_R005231)
1,4-dihydroxy-2-naphthoate + Hydrogen ion + Farnesylfarnesylgeranyl-PP + 1,4-Dihydroxy-2-naphthoyl-CoA => Carbon dioxide + Pyrophosphate + 2-Demethylmenaquinol 8 (PW_R005235)
Octaprenyl diphosphate + 1,4-dihydroxy-2-naphthoate + Hydrogen ion + 1,4-Dihydroxy-2-naphthoyl-CoA => Carbon dioxide + Pyrophosphate + 2-Demethylmenaquinol 8 (PW_R005237)
CDP-DG(17:0cycw7c/19:0cycv8c) + L-Serine => PS(17:0cycw7c/19:0cycv8c) + Cytidine monophosphate + Hydrogen ion
DG(19:0cycv8c/19:0cycv8c/0:0) + Cytidine triphosphate + Hydrogen ion => CDP-DG(19:0cycv8c/19:0cycv8c) + Pyrophosphate (PW_R005268)
2 PG(10:0(3-OH)/10:0) => Glycerol + CL(10:0(3-OH)/10:0/10:0(3-OH)/10:0) (PW_R005284)
2 PGP(10:0(3-OH)/12:0(3-OH)) + Water => 2 PG(10:0(3-OH)/12:0(3-OH)) + Phosphate
2 PG(10:0(3-OH)/17:0cycw7c) => Glycerol + CL(10:0(3-OH)/17:0cycw7c/10:0(3-OH)/17:0cycw7c) (PW_R005309)
CDP-DG(10:0/17:0cycw7c) + L-Serine => PS(10:0/17:0cycw7c) + Cytidine monophosphate + Hydrogen ion
CDP-DG(12:0(3-OH)/12:0(3-OH)) + L-Serine => PS(12:0(3-OH)/12:0(3-OH)) + Cytidine monophosphate + Hydrogen ion
N-(5-phosphoribosyl)-anthranilate => 1-(2-Carboxyphenylamino)-1'-deoxyribulose-5'-phosphate (PW_R005355)
1-(2-Carboxyphenylamino)-1'-deoxyribulose-5'-phosphate + Hydrogen ion => Carbon dioxide + Water + (1S,2R)-1-C-(indol-3-yl)glycerol 3-phosphate (PW_R005357)
2 PGP(12:0(3-OH)/15:0cyclo) + Water => 2 PG(12:0(3-OH)/15:0cyclo) + Phosphate (PW_R005376)
2 PG(12:0(3-OH)/17:0cycw7c) => Glycerol + CL(12:0(3-OH)/17:0cycw7c/12:0(3-OH)/17:0cycw7c) (PW_R005382)
CDP-DG(12:0(3-OH)/17:0cycw7c) + L-Serine => PS(12:0(3-OH)/17:0cycw7c) + Cytidine monophosphate + Hydrogen ion
2 CDP-DG(12:0(3-OH)/18:1(9Z)) + Glycerol 3-phosphate => 2 PGP(12:0(3-OH)/18:1(9Z)) + Cytidine monophosphate + Hydrogen ion (PW_R005389)
Glutathione + 1-Nitronaphthalene-7,8-oxide => 1-Nitro-7-glutathionyl-8-hydroxy-7,8-dihydronaphthalene
2 PG(12:0/14:0(3-OH)) => Glycerol + CL(12:0/14:0(3-OH)/12:0/14:0(3-OH)) (PW_R005416)
CDP-DG(14:0(3-OH)/16:0) + L-Serine => PS(14:0(3-OH)/16:0) + Cytidine monophosphate + Hydrogen ion
CDP-DG(14:0/14:0(3-OH)) + L-Serine => PS(14:0/14:0(3-OH)) + Cytidine monophosphate + Hydrogen ion
2 PG(15:0/12:0(3-OH)) => Glycerol + CL(15:0/12:0(3-OH)/15:0/12:0(3-OH)) (PW_R005474)
CDP-DG(15:0/14:0(3-OH)) + L-Serine => PS(15:0/14:0(3-OH)) + Cytidine monophosphate + Hydrogen ion
2 PG(16:0/14:0(3-OH)) => Glycerol + CL(16:0/14:0(3-OH)/16:0/14:0(3-OH))
CDP-DG(16:0/12:0) + L-Serine => PS(16:0/12:0) + Cytidine monophosphate + Hydrogen ion
CDP-DG(16:1(9Z)/14:0(3-OH)) + L-Serine => PS(16:1(9Z)/14:0(3-OH)) + Cytidine monophosphate + Hydrogen ion
CDP-DG(17:0cycw7c/10:0(3-OH)) + L-Serine => PS(17:0cycw7c/10:0(3-OH)) + Cytidine monophosphate + Hydrogen ion
2 PG(17:0cycw7c/10:0(3-OH)) => Glycerol + CL(17:0cycw7c/10:0(3-OH)/17:0cycw7c/10:0(3-OH)) (PW_R005533)
2 PG(17:0cycw7c/19:iso) => Glycerol + CL(17:0cycw7c/19:iso/17:0cycw7c/19:iso) (PW_R005555)
5-Amino-6-ribitylamino uracil + 1-Deoxy-L-glycero-tetrulose 4-phosphate => Water + Phosphate + Hydrogen ion + 6,7-Dimethyl-8-(1-D-ribityl)lumazine
CDP-DG(18:1(11Z)/10:0) + L-Serine => PS(18:1(11Z)/10:0) + Cytidine monophosphate + Hydrogen ion
DG(18:1(11Z)/12:0/0:0) + Cytidine triphosphate + Hydrogen ion => CDP-DG(18:1(11Z)/12:0) + Pyrophosphate
CDP-DG(18:1(11Z)/12:0) + L-Serine => PS(18:1(11Z)/12:0) + Cytidine monophosphate + Hydrogen ion
CDP-DG(18:1(11Z)/19:0) + L-Serine => PS(18:1(11Z)/19:0) + Cytidine monophosphate + Hydrogen ion
PS(18:1(11Z)/19:0) + Hydrogen ion => PE(18:1(11Z)/19:0) + Carbon dioxide (PW_R005580)
2 PGP(18:1(11Z)/19:0) + Water => 2 PG(18:1(11Z)/19:0) + Phosphate (PW_R005583)
2 CDP-DG(19:0cycv8c/12:0(3-OH)) + Glycerol 3-phosphate => 2 PGP(19:0cycv8c/12:0(3-OH)) + Cytidine monophosphate + Hydrogen ion (PW_R005608)
2 PG(19:0cycv8c/12:0(3-OH)) => Glycerol + CL(19:0cycv8c/12:0(3-OH)/19:0cycv8c/12:0(3-OH)) (PW_R005611)
2 PGP(19:1(9Z)/16:1(9Z)) + Water => 2 PG(19:1(9Z)/16:1(9Z)) + Phosphate (PW_R005618)
2 PG(19:iso/10:0(3-OH)) => Glycerol + CL(19:iso/10:0(3-OH)/19:iso/10:0(3-OH)) (PW_R005624)
2 DG(19:iso/14:0(3-OH)/0:0) + Cytidine triphosphate + Hydrogen ion => 2 CDP-DG(19:iso/14:0(3-OH)) + Pyrophosphate
2 PG(19:iso/14:0) => Glycerol + CL(19:iso/14:0/19:iso/14:0) (PW_R005650)
2 PG(19:iso/19:iso) => Glycerol + CL(19:iso/19:iso/19:iso/19:iso) (PW_R005664)
DG(15:0cyclo/19:0cycv8c/0:0) + Cytidine triphosphate + Hydrogen ion => CDP-DG(15:0cyclo/19:0cycv8c) + Pyrophosphate
2-Keto-L-gluconate + NADPH + Hydrogen ion + 2-Dehydro-D-gluconate => Gluconic acid + NADP (PW_R005689)
Gluconic acid + Adenosine triphosphate => ADP + Hydrogen ion + gluconate 6-phosphate (PW_R005694)
DG(17:0cycw7c/14:0/0:0) + Cytidine triphosphate + Hydrogen ion => CDP-DG(17:0cycw7c/14:0) + Pyrophosphate (PW_R005699)
DG(18:1(9Z)/19:0cycw8c/0:0) + Cytidine triphosphate + Hydrogen ion => CDP-DG(18:1(9Z)/19:0cycw8c) + Pyrophosphate
2 PGP(10:0/14:0(3-OH)) + Water => 2 PG(10:0/14:0(3-OH)) + Phosphate
2 PGP(14:0(3-OH)/15:0cyclo) + Water => 2 Phosphate + PG(14:0(3-OH)/15:0cyclo) (PW_R005726)
2 PGP(17:0/19:0) + Water => 2 PG(17:0/19:0) + Phosphate (PW_R005749)
2 PGP(18:1(11Z)/17:0) + Water => 2 PG(18:1(11Z)/17:0) + Phosphate (PW_R005751)
2 PGP(16:1(9Z)/12:0) + Water => 2 PG(16:1(9Z)/12:0) + Phosphate (PW_R005767)
2 PGP(14:0/17:0) + Water => 2 PG(14:0/17:0) + Phosphate (PW_R005768)
2 PG(18:1(9Z)/15:0cyclo) => Glycerol + CL(18:1(9Z)/15:0cyclo/18:1(9Z)/15:0cyclo)
2-(alpha-D-Mannosyl)-3-phosphoglycerate + Water => 2(alpha-D-Mannosyl)-D-glycerate + Phosphate (PW_R005805)
Pyruvic acid => Carbon dioxide + 2-Acetolactate (PW_R005828)
2 PGP(19:1(9Z)/16:0) + Water => 2 PG(19:1(9Z)/16:0) + Phosphate (PW_R005858)
Salicin 6-phosphate + Water => β-D-glucose 1-phosphate + Salicyl alcohol (PW_R005875)